CYP21A2
Organism: Homo sapiens
Identifier: P08686
Protein name: Steroid 21-hydroxylase

Regulation collected from pathway and interaction resources:
NR2C2 (Nuclear receptor subfamily 2 group C member 2) represses transcription of CYP21A2 [ExTRI, GEREDB, HTRI, HTRIdb, DoRothEA confidence D; PMID 11478808]
Transcription factors without a cited paper, each induces transcription of CYP21A2: NR5A1 [ARACNe-GTEx, TFactS, TRRD, DoRothEA confidence A]

Intercellular roles and location: intracellular, receptor